Corrias2007_GastricSMCellularActivation (BioModels MODEL0913145131)

Publication: PMID 17486452

This a model from the article:
A quantitative model of gastric smooth muscle cellular activation.
Corrias A, Buist ML. Ann Biomed Eng 2007 Sep;35(9):1595-607 17486452 ,
Abstract:
A physiologically realistic quantitative description of the electrical behavior of a gastric smooth muscle (SM) cell is presented. The model describes the response of a SM cell when activated by an electrical stimulus coming from the network of interstitial cells of Cajal (ICC) and is mediated by the activation of different ion channels species in the plasma membrane. The conductances (predominantly Ca2+ and K+) that are believed to substantially contribute to the membrane potential fluctuations during slow wave activity have been included in the model. A phenomenological description of intracellular Ca2+ dynamics has also been included because of its primary importance in regulating a number of cellular processes. In terms of shape, duration, and amplitude, the resulting simulated smooth muscle depolarizations (SMDs) are in good agreement with experimentally recordings from mammalian gastric SM in control and altered conditions. This model has also been designed to be suitable for incorporation into large scale multicellular simulations.
This model was taken from the CellML repository and automatically converted to SBML.
The original model was: Corrias A, Buist ML. (2007) - version02
The original CellML model was created by:
Corrias, Alberto,
National University of Singapore
Division BioEngineering


Rules and equations
- d(Vm_SM)/dt = (-1) * 1 / Cm_SM * (I_Na_SM + I_Ltype_SM + I_LVA_SM + I_kr_SM + I_ka_SM + I_BK_SM + I_NSCC_SM + I_bk_SM + (-1) * I_stim)
- d(Ca_i)/dt = ((-1) * I_Ltype_SM + (-1) * I_LVA_SM) / (2 * 0.001 * F * Vol_SM) + (-1) * J_CaSR_SM
- d(d_Ltype_SM)/dt = (d_inf_Ltype_SM - d_Ltype_SM) / tau_d_Ltype_SM
- d(f_Ltype_SM)/dt = (f_inf_Ltype_SM - f_Ltype_SM) / tau_f_Ltype_SM
- d(f_ca_Ltype_SM)/dt = (f_ca_inf_Ltype_SM - f_ca_Ltype_SM) / tau_f_ca_Ltype_SM
- d(d_LVA_SM)/dt = (d_inf_LVA_SM - d_LVA_SM) / tau_d_LVA_SM
- d(f_LVA_SM)/dt = (f_inf_LVA_SM - f_LVA_SM) / tau_f_LVA_SM
- d(xr1_SM)/dt = (xr1_inf_SM - xr1_SM) / tau_xr1_SM
- d(xr2_SM)/dt = (xr2_inf_SM - xr2_SM) / tau_xr2_SM
- d(m_Na_SM)/dt = (m_inf_Na - m_Na_SM) / tau_m_Na
- d(h_Na_SM)/dt = (h_inf_Na - h_Na_SM) / tau_h_Na
- d(xa1_SM)/dt = (xa1_inf_SM - xa1_SM) / tau_xa1_SM
- d(xa2_SM)/dt = (xa2_inf_SM - xa2_SM) / tau_xa2_SM
- d(m_NSCC_SM)/dt = (m_inf_NSCC_SM - m_NSCC_SM) / tau_m_NSCC_SM
- FoRT = F / (R * T)
- RToF = R * T / F
- T_correction_Ca = Q10Ca^((T - T_exp) / 10)
- T_correction_K = Q10K^((T - T_exp) / 10)
- T_correction_Na = Q10Na^((T - T_exp) / 10)
- T_correction_BK = 1.1 * (T - T_exp)
- stim_start = {period * 1 if time_Time > period * 1 and time_Time <= period * 2; period * 2 if time_Time > period * 2 and time_Time <= period * 3; period * 3 if time_Time > period * 3 and time_Time <= period * 4; period * 4 if time_Time > period * 4 and time_Time <= period * 5; otherwise 0}
- local_time = time_Time - (stim_start + t_ICCpeak)
- I_stim = {Gcouple * delta_VICC if local_time < t_ICCpeak; Gcouple * delta_VICC * 1 / (1 + exp((local_time - 8000) / 1000)) if local_time >= t_ICCpeak and local_time <= t_ICCplateau; Gcouple * V_decay * 1 / (1 + exp((local_time - 8000) / 150)) if local_time > t_ICCplateau and local_time < t_ICC_stimulus; otherwise 0}
- d_inf_Ltype_SM = 1 / (1 + exp((Vm_SM + 17) / (-4.3)))
- tau_d_Ltype_SM = T_correction_Ca * 0.47
- f_inf_Ltype_SM = 1 / (1 + exp((Vm_SM + 43) / 8.9))
- tau_f_Ltype_SM = T_correction_Ca * 86
- f_ca_inf_Ltype_SM = 1 - 1 / (1 + exp((Ca_i - 8.999e-05 - 0.000214) / (-1.31e-05)))
- tau_f_ca_Ltype_SM = T_correction_Ca * 2
- E_Ca_I_Ltype_SM = 0.5 * RToF * ln(Ca_o / Ca_i)
- I_Ltype_SM = G_max_Ltype * f_Ltype_SM * d_Ltype_SM * f_ca_Ltype_SM * (Vm_SM - E_Ca_I_Ltype_SM)
- J_CaSR_SM = J_max_CaSR * (Ca_i * 1)^1.34
- d_inf_LVA_SM = 1 / (1 + exp((Vm_SM + 27.5) / (-10.9)))
- tau_d_LVA_SM = T_correction_Ca * 3
- f_inf_LVA_SM = 1 / (1 + exp((Vm_SM + 15.8) / 7))
- tau_f_LVA_SM = T_correction_Ca * 7.58 * exp(Vm_SM * 0.00817)
- E_Ca_I_LVA_SM = 0.5 * RToF * ln(Ca_o / Ca_i)
- I_LVA_SM = G_max_LVA * f_LVA_SM * d_LVA_SM * (Vm_SM - E_Ca_I_LVA_SM)
- d_BK_SM = 1 / (1 + exp(Vm_SM / (-17) - 2 * ln(Ca_i / 0.001)))
- E_K_I_BK_SM = RToF * ln(K_o / K_i)
- I_BK_SM = (G_max_BK + T_correction_BK) * d_BK_SM * (Vm_SM - E_K_I_BK_SM)
- E_K_I_bk_SM = RToF * ln(K_o / K_i)
- I_bk_SM = G_max_bk * (Vm_SM - E_K_I_bk_SM)
- xr1_inf_SM = 1 / (1 + exp((Vm_SM + 27) / (-5)))
- tau_xr1_SM = T_correction_K * 80
- xr2_inf_SM = 0.2 + 0.8 / (1 + exp((Vm_SM + 58) / 10))
- tau_xr2_SM = T_correction_K * (-707 + 1481 * exp((Vm_SM + 36) / 95))
- E_K_I_kr_SM = RToF * ln(K_o / K_i)
- I_kr_SM = G_max_kr_SM * xr1_SM * xr2_SM * (Vm_SM - E_K_I_kr_SM)
- m_inf_Na = 1 / (1 + exp((Vm_SM + 47) / (-4.8)))
- tau_m_Na = T_correction_Na * (Vm_SM * (-0.017) * 1 + 0.44)
- h_inf_Na = 1 / (1 + exp((Vm_SM + 78) / 3))
- tau_h_Na = T_correction_Na * (Vm_SM * (-0.25) * 1 + 5.5)
- E_Na = RToF * ln(Na_o / Na_i)
- I_Na_SM = G_max_Na_SM * h_Na_SM * m_Na_SM * (Vm_SM - E_Na)
- xa1_inf_SM = 1 / (1 + exp((Vm_SM + 26.5) / (-7.9)))
- tau_xa1_SM = T_correction_K * (31.8 + 175 * exp((-0.5) * ((Vm_SM + 44.4) / 22.3)^2))
- xa2_inf_SM = 0.1 + 0.9 / (1 + exp((Vm_SM + 65) / 6.2))
- tau_xa2_SM = T_correction_K * 90
- E_K_I_ka_SM = RToF * ln(K_o / K_i)
- I_ka_SM = G_max_ka_SM * xa1_SM * xa2_SM * (Vm_SM - E_K_I_ka_SM)
- m_inf_NSCC_SM = 1 / (1 + exp((Vm_SM + 25) / (-20)))
- tau_m_NSCC_SM = 1 / (1 + exp((Vm_SM + 66) / (-26))) * 150
- f_ca_NSCC_SM = 1 / (1 + (Ca_i / 0.0002)^(-4))
- rach_NSCC_SM = 1 / (1 + 0.01 / Ach)
- I_NSCC_SM = G_max_NSCC_SM * m_NSCC_SM * f_ca_NSCC_SM * rach_NSCC_SM * (Vm_SM - E_NSCC)

Parameters
time_Time (time) time units; Ach = 1e-05 millimolar; Gcouple = 1.3 conductance units; T = 310 Temperature units; T_exp = 297 Temperature units; F = 96486 F units; R = 8314.4 R units; Q10Ca = 2.1; Q10K = 1.365; Q10Na = 2.45; Ca_o = 2.5 millimolar; Na_o = 137 millimolar
K_o = 5.9 millimolar; Cl_o = 134 millimolar; Cm_SM = 77 capacitance units; Vol_SM = 3500 volume units; Vm_SM = -69.75 voltage units; Ca_i = 8e-05 millimolar; Na_i = 10 millimolar; K_i = 164 millimolar; period = 20000 time units; delta_VICC = 59 voltage units; t_ICCpeak = 98 time units; t_ICCplateau = 7582 time units
t_ICC_stimulus = 10000 time units; V_decay = 37.25 voltage units; d_Ltype_SM = 0; f_Ltype_SM = 0.95; f_ca_Ltype_SM = 1; G_max_Ltype = 65 conductance units; J_max_CaSR = 0.31705 millimolar per millisecond; d_LVA_SM = 0.02; f_LVA_SM = 0.99; G_max_LVA = 0.18 conductance units; G_max_BK = 45.7 conductance units; G_max_bk = 0.0144 conductance units
xr1_SM = 0; xr2_SM = 0.82; G_max_kr_SM = 35 conductance units; m_Na_SM = 0.005; h_Na_SM = 0.05787; G_max_Na_SM = 3 conductance units; xa1_SM = 0.00414; xa2_SM = 0.72; G_max_ka_SM = 9 conductance units; m_NSCC_SM = 0; E_NSCC = -28 voltage units; G_max_NSCC_SM = 50 conductance units